ATP:myo-inositol 1-phosphotransferase
KEGG reaction R01182

[Equation]
ATP + myo-Inositol <=> ADP + Inositol 1-phosphate

[Pathways]
Inositol phosphate metabolism
